Pathway: lipoprotein biosynthesis (signal peptide cleavage)
Organism: Thermosynechococcus vestitus (strain NIES-2133 / IAM M-273 / BP-1)

Class: Protein modification

Member: Lipoprotein signal peptidase, gene lspA (tlr2420), UniProt Q8DGA3, EC 3.4.23.36
  Release of signal peptides from bacterial membrane prolipoproteins. Hydrolyzes -Xaa-Yaa-Zaa-|-(S,diacylglyceryl)Cys-, in which Xaa is hydrophobic (preferably Leu), and Yaa (Ala or Ser) and Zaa (Gly or Ala) have small, neutral side chains.
  Location: Cell inner membrane; Multi-pass membrane protein
  Evidence for the pathway: by sequence model
